# ivacaftor
Type: synthetic organic, approved drug

Targets:
1. CFTR [CFTR] (activator, potentiation, non-selective; pEC50 9.3; human; PMID 31205003)
2. CFTR [CFTR] (activator, potentiation, non-selective; pEC50 8.5; human; PMID 25441013)